Network: Mutation-activated MET to PI3K signaling pathway
KEGG network element N01063, Homo sapiens
Type: Variant

## Definition
MET* -> GAB1 -> PI3K -> PIP3 -> AKT -> MTOR

## Steps
1. MET* activates GAB1.
2. GAB1 activates PI3K (PIK3CA, PIK3CB, PIK3CD).
3. PI3K leads to PIP3 (Phosphatidylinositol-3, 4, 5-trisphosphate).
4. PIP3 activates AKT (AKT1, AKT2, AKT3).
5. AKT activates MTOR.

## Variants
- 4233v4 (MET*)  MET exon 14 skipping

## Metabolites
- Phosphatidylinositol-3,4,5-trisphosphate (C05981)

## Genes
- MET; MET proto-oncogene, receptor tyrosine kinase (GeneID 4233)
- GAB1; GRB2 associated binding protein 1 (GeneID 2549)
- PIK3CA; phosphatidylinositol-4,5-bisphosphate 3-kinase catalytic subunit alpha (GeneID 5290)
- PIK3CB; phosphatidylinositol-4,5-bisphosphate 3-kinase catalytic subunit beta (GeneID 5291)
- PIK3CD; phosphatidylinositol-4,5-bisphosphate 3-kinase catalytic subunit delta (GeneID 5293)
- AKT1; AKT serine/threonine kinase 1 (GeneID 207)
- AKT2; AKT serine/threonine kinase 2 (GeneID 208)
- AKT3; AKT serine/threonine kinase 3 (GeneID 10000)
- MTOR; mechanistic target of rapamycin kinase (GeneID 2475)

## Network maps
- Non-small cell lung cancer (nt06266)
- PI3K signaling (cancer) (nt06214)

## Pathways
- Non-small cell lung cancer (hsa05223)

## Diseases
- Non-small cell lung cancer (H00014)

## References
- Sundar R et al. Imprecision in the Era of Precision Medicine in Non-Small Cell Lung Cancer. Front Med (Lausanne) 4:39 (2017) doi:10.3389/fmed.2017.00039
- Frampton GM et al. Activation of MET via diverse exon 14 splicing alterations occurs in multiple tumor types and confers clinical sensitivity to MET inhibitors. Cancer Discov 5:850-9 (2015) doi:10.1158/2159-8290.CD-15-0285
- Lee GD et al. MET Exon 14 Skipping Mutations in Lung Adenocarcinoma: Clinicopathologic Implications and Prognostic Values. J Thorac Oncol 12:1233-1246 (2017) doi:10.1016/j.jtho.2017.04.031
- Drilon A et al. Targeting MET in Lung Cancer: Will Expectations Finally Be MET? J Thorac Oncol 12:15-26 (2017) doi:10.1016/j.jtho.2016.10.014
- Organ SL and Tsao MS. An overview of the c-MET signaling pathway. Ther Adv Med Oncol 3:S7-S19 (2011) doi:10.1177/1758834011422556
